Organism: Homo sapiens

Regulation collected from pathway and interaction resources:
GNA12 (Guanine nucleotide-binding protein subunit alpha-12) activates [this gene product] [HPRD, KEGG-MEDICUS, SIGNOR; PMID 10026210, 11799111]
GNA13 (Guanine nucleotide-binding protein subunit alpha-13) activates [this gene product] [BioGRID, HPRD, KEGG-MEDICUS, SIGNOR; PMID 10026210, 11799111]
MYC (Myc proto-oncogene protein) inhibits [this gene product] [SPIKE; PMID 17093053]
Binding partners, no direction known: ABL1 [DOMINO, SPIKE; PMID 17474147]; [this gene product] [HINT, HPRD; PMID 15530360, 20430886, 21816819, 28179147, 12421765]; CDC42 [DIP, Lit-BM-17, SPIKE; PMID 15530360, 20936779]; CRK [DOMINO, SPIKE; PMID 17474147]; FYN [DOMINO, SPIKE; PMID 17474147]; GRB2 [DOMINO, SPIKE; PMID 17474147]; NCK1 [DOMINO, SPIKE; PMID 17474147]; PIK3R1 [DOMINO, SPIKE; PMID 17474147]; PLCG1 [DOMINO, InnateDB, SPIKE; PMID 17474147]; PLXNB1 [HINT, HPRD, Lit-BM-17; PMID 12183458, 12220504, 22404908, 12123608, 12730235]; PLXNB2 [HINT, HPRD, Lit-BM-17; PMID 12123608, 12183458]; PLXNB3 [HINT, HPRD, Lit-BM-17, SPIKE; PMID 12183458, 12123608, 12421765, 17145710]

Intercellular roles and location: intracellular

Target: ARHGEF11
Identifier: O15085
Protein name: Rho guanine nucleotide exchange factor 11